DOLPP1 (Homo sapiens): relations recorded in Comparative Toxicogenomics Database
Pathway Commons computed the links between genes from records about chemicals. Many just mean that two genes share a chemical or a treatment in the cited papers.

DOLPP1 has its expression controlled by INS [PMID 28628672]; PPARA [PMID 19710929].
DOLPP1 is affected by 3-isobutyl-1-methyl-7H-xanthine [PMID 28628672]; Arsenic [PMID 25304211]; Selenium [PMID 19244175]; benzo[a]pyrene [PMID 27901495]; bisphenol F [PMID 28628672]; cyclosporin A [PMID 25562108]; dexamethasone [PMID 28628672]; diazinon [PMID 22964155]; doxorubicin [PMID 29803840]; indometacin [PMID 28628672]; paracetamol [PMID 29067470]; pirinixic acid [PMID 19710929].